MNXR119666: 18S rRNA (guanine(1575)-N(7))-methyltransferase

Reaction: S-adenosyl-L-homocysteine + an N7-methylguanine1575 in 18S rRNA = S-adenosyl-L-methionine + a guanine1575 in 18S tRNA
Mass and charge balanced.
Compounds:
- S-adenosyl-L-homocysteine (MNXM1102167; chebi:57856), C14H20N6O5S, charge 0, SMILES NC1=NC=NC2=C1N=CN2[C@@H]1O[C@H](CSCC[C@H]([NH3+])C(=O)[O-])[C@@H](O)[C@H]1O
- an N7-methylguanine1575 in 18S rRNA (MNXM149133; metacycM:N7-methylGuanine1575-in-18StRNAs), C11H14N5O11P2*2, charge -1, SMILES [*]OP(=O)([O-])OC[C@H]1O[C@@H](N2C=[N+](C)C3=C2N=C(N)NC3=O)[C@H](O)[C@@H]1OP(=O)([O-])O[*]
- S-adenosyl-L-methionine (MNXM1363767; chebi:59789), C15H23N6O5S, charge 1, SMILES C[S+](CC[C@H]([NH3+])C(=O)[O-])C[C@H]1O[C@@H](N2C=NC3=C2N=CN=C3N)[C@H](O)[C@@H]1O
- a guanine1575 in 18S tRNA (MNXM148797; metacycM:Guanine1575-in-18StRNAs), C10H11N5O11P2*2, charge -2, SMILES [*]OP(=O)([O-])OC[C@H]1O[C@@H](N2C=NC3=C2N=C(N)NC3=O)[C@H](O)[C@@H]1OP(=O)([O-])O[*]
EC numbers: 2.1.1.309 (18S rRNA (guanine(1575)-N(7))-methyltransferase)

The same reaction in each source database:
- MetaCyc RXN-15842: S-adenosyl-L-methionine + a guanine1575 in 18S tRNA => S-adenosyl-L-homocysteine + an N7-methylguanine1575 in 18S rRNA
